Diclofenac
Oncorhynchus mykiss, Comparative Toxicogenomics Database, MeSH D004008

Diclofenac results in increased expression of mRNA:
- IL10 (PMID 33542403)

Effects on cell and tissue processes:
- Diclofenac results in increased cell death, in Gonads, Cell Line (PMID 22718253)
- Diclofenac results in decreased cell growth, in Gonads, Cell Line (PMID 22718253)
- Diclofenac results in increased reactive oxygen species biosynthetic process, in Gonads, Cell Line (PMID 22718253)
